Pathway figure: Microbial biosynthesis of the alternative tRNA base, queuosine, involves two metalloenzymes
Paper: Metabolic functions of the human gut microbiota: the role of metalloenzymes. Lauren J. Rajakovich, et al. Nat Prod Rep. 2018 Nov 19;36(4):593-625. PMC7771511, F5

Caption: Microbial biosynthesis of the alternative tRNA base, queuosine, involves two metalloenzymes. (a) Complete biosynthetic pathway for queuosine production with the reactions catalyzed by metalloenzymes highlighted in green and blue boxes. (b) Mechanistic proposal for the ﬁnal step in queuosine biosynthesis catalyzed by the Cbl-dependent epoxyqueuosine reductase, QueG. (c) Active site depiction of product-bound QueG (PDB accession code 5D0B) showing the open-form cobalamin (grey sticks) with the central cobalt ion (pink sphere), the two proximal [4Fe–4S] clusters (orange and yellow spheres), and the queuosine base (yellow sticks) of the bound tRNA mimic. (d) Active site depiction of substrate-bound QueE (PDB accession code 4NJH) showing the radical SAM cluster (orange and yellow spheres) with the co-substrate SAM (light grey sticks) bound and the substrate (yellow sticks) coordinating the essential Mg2+ ion (purple sphere). (e) Proposed mechanism for 7-deazapurine synthesis by the radical SAM enzyme, QueE.
